# UCHL1
Organism: Homo sapiens

Complexes listed under this subunit:
1. PRRX1-UCHL1 complex: UCHL1, PRRX1 [CORUM; PMID 29339092]
2. PRRX2-UCHL1 complex: UCHL1, PRRX2 [CORUM; PMID 29339092]
3. UCHL1 x2 [PDB; PDB:2etl, PDB:8pw1, PDB:8dy8, PDB:7zm0, PDB:3irt, PDB:4jkj, PDB:8ede, PDB:8xi7]